EC 2.7.2.3: phosphoglycerate kinase (BRENDA) (part 3 of 10)
Reaction: ATP + 3-phospho-D-glycerate = ADP + 3-phospho-D-glyceroyl phosphate

Stewart, A.A.; Scopes, R.K. Phosphoglycerate kinase B from ram testis. Purification, characterisation and comparison with the muscle isoenzyme (1978), Eur. J. Biochem., 85, 89-95.
Organisms: Ovis aries
Protein: ram; testis-specific isozyme PGKB, isozyme PGKA
Substrates and products: ATP + 3-phospho-D-glycerate <=> ADP + 1,3-diphosphoglycerate; ATP + 3-phospho-D-glycerate <=> ADP + 3-phospho-D-glyceroyl phosphate
Cofactors: ADP; ATP (true substrate is the magnesium complexes of ATP); ATP (required as phosphate donor)
KM: 0.09 mM for ATP (pH 7.5, isozyme PGKA, in presence of 0.05 mM 1,3-bisphosphoglycerate); 0.09 mM for ATP (ATP in form of MgATP2-); 0.095 mM for ATP (pH 7.5, isozyme PGKB, in presence of 0.05 mM 1,3-bisphosphoglycerate); 0.095 mM for ATP (ATP in form of MgATP2-)
Specific activity: 700 µmol/min/mg (purified isozyme PGKA); 720 µmol/min/mg (purified isozyme PGKB)
Source tissue: muscle (isozyme PGKA); testis (testis-specific isozyme PGKB, isozyme PGKA)
Subunits: x * 47000, SDS-PAGE; monomer (1 * 47000-47500, isozymes PGKA and PGKB, SDS-PAGE)
Molecular weight: 47000 Da (isozyme PGKA and PGKB, tryptophan content)
pH optimum: 7.5 (assay at)
Thermal stability: thermal denaturation at pH 5.5 and pH 7.5 of the isoenzymes
Purification: 2 isozymes: PGKA and PGKB, from testis to homogeneity

Pegorado, B.; Lee, C.Y. Purification and characterization of two isozymes of 3-phosphoglycerate kinase from the mouse (1978), Biochim. Biophys. Acta, 522, 423-433.
Organisms: Mus musculus, Mus musculus DBA/2J
Protein: 2 isozymes PGKA and PGKB; DBA/2J [Mus musculus]; DBA/2J [Mus musculus DBA/2J]
Substrates and products: ATP + 3-phospho-D-glycerate <=> ADP + 1,3-diphosphoglycerate [Mus musculus, Mus musculus DBA/2J]; CTP + 3-phospho-D-glycerate -> CDP + 1,3-diphosphoglycerate (1% of the activity with ATP) [Mus musculus, Mus musculus DBA/2J]; dATP + 3-phospho-D-glycerate -> dADP + 1,3-diphosphoglycerate [Mus musculus, Mus musculus DBA/2J]; GTP + 3-phospho-D-glycerate -> GDP + 1,3-diphosphoglycerate (60% of the activity with ATP) [Mus musculus, Mus musculus DBA/2J]; UTP + 3-phospho-D-glycerate -> UDP + 1,3-diphosphoglycerate (1% of the activity with ATP) [Mus musculus, Mus musculus DBA/2J]
Cofactors: ADP [Mus musculus]; ATP (required as phosphate donor) [Mus musculus]; CTP [Mus musculus]; dATP [Mus musculus]; GTP [Mus musculus]; UTP [Mus musculus]
Inhibitors (-): iodoacetate [Mus musculus]; N-ethylmaleimide [Mus musculus]; Urea [Mus musculus]
KM: pH-dependence of Km values for the substrates in forward and reverse reaction, 2 isozymes [Mus musculus]
Specific activity: 260-450 µmol/min/mg (purified isozyme PGKB) [Mus musculus]; 500 µmol/min/mg (purified isozyme PGKA) [Mus musculus]
Source tissue: muscle (isozyme PGKA) [Mus musculus]; testis (isozyme PGKB) [Mus musculus]
Subunits: monomer (1 * 47000, isozymes PGKA and PGKB, SDS-PAGE) [Mus musculus]
Molecular weight: 45000 Da (gel filtration) [Mus musculus]; 45000 Da (isozymes PGKA and PGKB) [Mus musculus]; 47000 Da (1 * 47000, isozymes PGKA and PGKB, SDS-PAGE) [Mus musculus]
pH optimum: 6.5 [Mus musculus]
Temperature optimum: 40 °C [Mus musculus]
Temperature range: 25-40 °C (activity of both isozymes in either reaction direction increases steadily with increasing temperature within this range) [Mus musculus]
pH stability: 4.7 (isozyme PGKB: loss of 70% activity after 45 min, isozyme PGKA: loss of 10% activity after 45 min) [Mus musculus]; 9.6 (isozymes PGKA and PGKB: stable for at least 30 min) [Mus musculus]
Thermal stability: 50 °C (pH 6.0, 10 min: 20% loss of activity, PGKA, 80% loss of activity PGKB) [Mus musculus]
Purification: isozymes PGKA and PGKB [Mus musculus]

Bojanovski, M.; Kulbe, K.D.; Lamprecht, W. Liver 3-phosphoglycerate kinase. Purification and some molecular properties of the bovine-liver enzyme (1974), Eur. J. Biochem., 45, 321-331.
Organisms: Bos taurus
Substrates and products: ATP + 3-phospho-D-glycerate <=> ADP + 1,3-diphosphoglycerate
Cofactors: ADP; ATP (required as phosphate donor)
Specific activity: 143 µmol/min/mg (purified enzyme)
Source tissue: liver
pH optimum: 7.5 (assay at)
Temperature optimum: 25 °C (assay at)
pI: 3.8 (3 peaks of purified enzyme at pH 3.8, pH 5.75, and pH 7.45, isoelectric focusing using an analytical column with carrier ampholytes); 5.75 (3 peaks of purified enzyme at pH 3.8, pH 5.75, and pH 7.45, isoelectric focusing using an analytical column with carrier ampholytes); 7.45 (3 peaks of purified enzyme at pH 3.8, pH 5.75, and pH 7.45, isoelectric focusing using an analytical column with carrier ampholytes)
pH stability: 6 (unstable below)
Crystal structure: crystallization from ammonium sulfate precipitation
Purification: 250fold from liver, to homogeneity

Kulbe, K.D.; Bojanovski, M.; Lamprecht, W. Liver 3-phosphoglycerate kinase. Physico-chemical characterization of the bovine-liver enzyme (1975), Eur. J. Biochem., 52, 239-254.
Organisms: Bos taurus
Substrates and products: ATP + 3-phospho-D-glycerate <=> ADP + 1,3-diphosphoglycerate
Cofactors: ADP; ATP (required as phosphate donor)
Inhibitors (-): 5,5'-dithiobis(2-nitrobenzoic acid); p-chloromercuribenzoate
Source tissue: liver
Subunits: monomer (1 * 45600, SDS-PAGE)
Molecular weight: 43000-49500 Da (gel filtration, sedimentation equilibrium studies, equilibrium diffusion ultracentrifugation); 45600 Da (1 * 45600, SDS-PAGE)

Cavell, S.; Scopes, R.K. Isolation and characterization of the photosynthetic phosphoglycerate kinase from Beta vulgaris (1976), Eur. J. Biochem., 63, 483-490.
Organisms: Beta vulgaris
Protein: silver beet; var. Fordhook giant
Substrates and products: ATP + 3-phospho-D-glycerate <=> ADP + 1,3-diphosphoglycerate; ATP + 3-phospho-D-glycerate <=> ADP + 3-phospho-D-glyceroyl phosphate
Cofactors: ADP; ATP (true substrate is the magnesium complexes of ATP); ATP (required as phosphate donor)
Metals and ions: Ca2+ (can partially replace Mg2+ in activation); Ca2+ (34% of the activity with Mg2+); Cd2+ (can partially replace Mg2+ in activation); Co2+ (can partially replace Mg2+ in activation); Co2+ (77% of the activity with Mg2+); Mg2+ (true substrate is the magnesium complexes of ATP); Mn2+ (can partially replace Mg2+ in activation); Mn2+ (67% of the activity with Mg2+); Ni2+ (can partially replace Mg2+ in activation); Ni2+ (12% of the activity with Mg2+)
Inhibitors (-): Co2+ (77% of the activity with Mg2+); Zn2+
KM: 0.15-0.2 mM for ATP (pH 7.5, 30°C); 0.15-0.2 mM for ATP (ATP in form of MgATP2-); 0.6-0.7 mM for 3-phospho-D-glycerate (pH 7.5, 30°C)
Specific activity: 900-980 µmol/min/mg (purified enzyme, depending on purification method)
Source tissue: leaf
Subunits: monomer (1 * 47000, SDS-PAGE)
Molecular weight: 47000 Da (gel filtration)
pH optimum: 7.5 (assay at)
Temperature optimum: 30 °C (assay at)
Purification: to homogeneity

Ali, M.; Brownstone, Y.S. A study of phosphoglycerate kinase in human erythrocytes. I. Enzyme isolation, purification and assay (1976), Biochim. Biophys. Acta, 445, 74-88.
Organisms: Homo sapiens
Natural substrates and products: ADP + 3-phospho-D-glyceroyl phosphate <=> ATP + 3-phospho-D-glycerate
Substrates and products: ATP + 3-phospho-D-glycerate <=> ADP + 1,3-diphosphoglycerate
Cofactors: ADP; ATP (required as phosphate donor)
Metals and ions: Mg2+
KM: kinetics
Specific activity: 2260 µmol/min/mg (purified, crystalline enzyme)
Source tissue: blood; erythrocyte
Molecular weight: 48000 Da (analytical ultracentrifugation)
pH optimum: 8.3 (assay at)
Temperature optimum: 37 °C (assay at)
pI: 8.75 (isoelectric focusing)
Purification: further purification of crystalline enzyme

Ali, M.; Brownstone, Y.S. A study of phosphoglycerate kinase in human erythrocytes. II. Kinetic properties (1976), Biochim. Biophys. Acta, 445, 89-103.
Organisms: Homo sapiens
Substrates and products: ATP + 3-phospho-D-glycerate <=> ADP + 1,3-diphosphoglycerate
Cofactors: ADP; ATP (required as phosphate donor)
Metals and ions: Mg2+
Activators (+): 1,3-diphosphoglycerate (substrate activation)
Inhibitors (-): 2,3-diphosphoglycerate (noncompetitive with respect to 1,3-diphosphoglycerate); AMP (noncompetitive with respect to 1,3-diphosphoglycerate, ADP and Mg2+, inhibition kinetics)
KM: kinetics
Source tissue: erythrocyte

Lee, C.S.; O'Sullivan, W.J. Properties and mechanism of human erythrocyte phosphoglycerate kinase (1975), J. Biol. Chem., 250, 1275-1281.
Organisms: Homo sapiens
Substrates and products: ATP + 3-phospho-D-glycerate <=> ADP + 1,3-diphosphoglycerate (absolute specificity for 3-phospho-D-glycerate); CTP + 3-phospho-D-glycerate -> CDP + 1,3-diphosphoglycerate (no activity); dATP + 3-phospho-D-glycerate -> dADP + 1,3-diphosphoglycerate (27% of the activity with ATP); GTP + 3-phospho-D-glycerate -> GDP + 1,3-diphosphoglycerate (36% of the activity with ATP); ITP + 3-phospho-D-glycerate -> IDP + 1,3-diphosphoglycerate (45% of the activity with ATP); also catalyzes ADP-ATP exchange reaction; UTP + 3-phospho-D-glycerate -> UDP + 1,3-diphosphoglycerate (no activity)
Cofactors: ADP; ATP (true substrate is the magnesium complexes of ATP); ATP (required as phosphate donor); GTP; ITP
Metals and ions: Ca2+ (can partially replace Mg2+ in activation); Co2+ (can partially replace Mg2+ in activation); divalent cation; Mn2+ (can partially replace Mg2+ in activation); no activation by: Sr2+; Zn2+ (no activation)
Inhibitors (-): 5,5'-dithiobis(2-nitrobenzoic acid) (complete loss of activity); Ca2+ (inhibition above 1 mM); Co2+ (inhibits at high concentrations); MgADP-; MgGDP-
Specific activity: 600-700 µmol/min/mg (purified enzyme)
Source tissue: erythrocyte
Molecular weight: 44500 Da (gel filtration)

Yoshida, A.; Watanabe, S. Human phosphoglycerate kinase. I. Crystallization and characterization of normal enzyme (1972), J. Biol. Chem., 247, 440-445.
Organisms: Homo sapiens
Substrates and products: ATP + 3-phospho-D-glycerate <=> ADP + 1,3-diphosphoglycerate
Cofactors: ADP; ATP (required as phosphate donor)
Metals and ions: divalent cation (Mg2+ or Mn2+); Mg2+ (5 mM Mg2+ or 10 mM Mn2+ required); Mn2+ (Mn2+ or Mg2+ required); Mn2+ (5 mM Mg2+ or 10 mM Mn2+ required)
Inhibitors (-): phosphate (phosphate buffer)
Specific activity: 650-700 µmol/min/mg (purified enzyme, at 25°C); 1000 µmol/min/mg (purified enzyme, at 35°C)
Source tissue: erythrocyte
Molecular weight: 49600 Da (sedimentation equilibrium method)
pH optimum: 7.2-9
Temperature optimum: 25 °C (assay at)
Stability: dissolved cyrstallized enzyme at low concentration is rapidly inactivated at neutral pH
Storage: 4°C, with 10 mg/ml bovine serum albumin, stable for at least 1 week
Crystal structure: crystallization via precipitation with ammonium sulfate stepwise from 30-35% to 65% w/v within 24 h

Yoshida, A.; Watanabe, S.; Chen, S.H.; Giblett, E.R.; Malcolm, L.A. Human phosphoglycerate kinase. II. Structure of a variant enzyme (1972), J. Biol. Chem., 247, 446-449.
Organisms: Homo sapiens
Protein: New Guinea human variant
Substrates and products: ATP + 3-phospho-D-glycerate <=> ADP + 1,3-diphosphoglycerate
Cofactors: ADP; ATP (required as phosphate donor)
Specific activity: 700 µmol/min/mg (purified New Guinea variant)
Source tissue: blood; erythrocyte
Molecular weight: 50000 Da (sedimentation equilibrium method)
Temperature optimum: 25 °C (assay at)
pI: 4.7-4.8 (New Guinea population variant, isoelectric focusing)
Purification: variants of humans in New Guinea and a male in the Samoa Islands

Fritz, P.J.; White, E.L. 3-Phosphoglycerate kinase from rat tissues. Further characterization and developmental studies (1974), Biochemistry, 13, 444-449.
Organisms: Rattus norvegicus
Protein: enzyme level in developing rat tissues
Substrates and products: ATP + 3-phospho-D-glycerate <=> ADP + 1,3-diphosphoglycerate; ATP + 3-phospho-D-glycerate <=> ADP + 3-phospho-D-glyceroyl phosphate
Cofactors: ADP; ATP (Na2ATP2-); ATP (required as phosphate donor)
Metals and ions: Mg2+
KM: 0.15-0.2 mM for ATP (heart and skeletal muscle enzymes, pH 7.4, 25°C); 0.15-0.2 mM for ATP (ATP in form of MgATP2-); 0.24 mM for ATP (liver enzyme); 1.4 mM for 3-phospho-D-glycerate (heart enzyme, pH 7.4, 25°C); 1.65 mM for 3-phospho-D-glycerate (liver enzyme, pH 7.4, 25°C); 1.66 mM for 3-phospho-D-glycerate (skeletal muscle enzyme, pH 7.4, 25°C)
Source tissue: cardiac muscle; heart (of adult and newborn rats); heart ventricle (of adult and newborn rats); liver (of adult and newborn rats); skeletal muscle (of adult and newborn rats)
pH optimum: 7.4 (assay at)
Temperature optimum: 25 °C (assay at)

Okonkwo, P.O.; Askari, A.; Korngold, L. Human erythrocyte phosphoglycerate kinase: purification, properties, and interaction with its antibody (1973), Biochim. Biophys. Acta, 321, 503-511.
Organisms: Homo sapiens
Substrates and products: ATP + 3-phospho-D-glycerate <=> ADP + 1,3-diphosphoglycerate (absolute specificity for 3-phospho-D-glycerate); GTP + 3-phospho-D-glycerate -> GDP + 1,3-diphosphoglycerate (60% of the activity with ATP); ITP + 3-phospho-D-glycerate -> IDP + 1,3-diphosphoglycerate (64% of the activity with ATP)
Cofactors: ADP; ATP (required as phosphate donor); GTP; ITP
Metals and ions: Ca2+ (can partially replace Mg2+ in activation); Ca2+ (30% of the activity with Mg2+); divalent cation (requires Mg2+ or Ca2+); Mg2+ (required)
Inhibitors (-): Ca2+ (partial inhibition in presence of Mg2+)
Specific activity: 580 µmol/min/mg (purified crystalline enzyme)
Source tissue: erythrocyte
Temperature optimum: 25 °C (assay at)
Stability: crystalline enzyme is rather unstable, dried crystals or dilute aqueous solutions lose all activity within a few weeks
Storage: 4°C, crystals as a suspension in 3 M (NH4)2SO4, 1 mM sodium diphosphate, 1 mM EDTA
Crystal structure: crystallization via precipitation with ammonium sulfate stepwise from 60% to 75% w/v at room temperature for 2 h, then 4°C, several days

Hess, D.; Kruger, K.; Knappik, A.; Palm, P.; Hensel, R. Dimeric 3-phosphoglycerate kinases from hyperthermophilic Archaea. Cloning, sequencing and expression of the 3-phosphoglycerate kinase gene of Pyrococcus woesei in Escherichia coli and characterization of the protein. Structural and functional comparison with the 3-phosphoglycerate kinase of Methanothermus fervidus (1995), Eur. J. Biochem., 233, 227-237.
Organisms: Methanobacterium bryantii, Methanothermus fervidus, Methanothermus fervidus DSM 2088, Pyrococcus woesei, Pyrococcus woesei DSM 3773, Pyrococcus woesei Vul 4 / DSM 3773
Protein: pgk (P20971) (DSM 2088) [Methanothermus fervidus]; pgk (P20971) [Methanothermus fervidus DSM 2088]; pgk (P61884) [Pyrococcus woesei, Pyrococcus woesei DSM 3773, Pyrococcus woesei Vul 4 / DSM 3773]
Reaction and mechanism: ATP + 3-phospho-D-glycerate = ADP + 3-phospho-D-glyceroyl phosphate (residues engaged in 3-phospho-D-glycerate binding: R22, D24, R144, E149, E150, H191, R192, residues engaged in ATP binding: G236, G237, G263, G371, G375, P372, E277, E377, G407, G408, G429-431) [Pyrococcus woesei]
Natural substrates and products: ADP + 3-phospho-D-glyceroyl phosphate <=> ATP + 3-phospho-D-glycerate [Methanothermus fervidus, Pyrococcus woesei, Pyrococcus woesei Vul 4 / DSM 3773, Pyrococcus woesei DSM 3773]; ATP + 3-phospho-D-glycerate -> ADP + 3-phospho-D-glyceroyl phosphate [Pyrococcus woesei, Methanothermus fervidus, Methanothermus fervidus DSM 2088, Pyrococcus woesei Vul 4 / DSM 3773, Pyrococcus woesei DSM 3773]
Substrates and products: ATP + 3-phospho-D-glycerate <=> ADP + 1,3-diphosphoglycerate [Methanobacterium bryantii, Methanothermus fervidus, Pyrococcus woesei, Pyrococcus woesei Vul 4 / DSM 3773, Pyrococcus woesei DSM 3773]; ATP + 3-phospho-D-glycerate -> ADP + 3-phospho-D-glyceroyl phosphate. [Pyrococcus woesei, Pyrococcus woesei Vul 4 / DSM 3773, Pyrococcus woesei DSM 3773]
Cofactors: ADP [Methanobacterium bryantii, Methanothermus fervidus, Pyrococcus woesei]; ATP (required as phosphate donor) [Methanobacterium bryantii, Methanothermus fervidus, Pyrococcus woesei]
Metals and ions: K+ (monovalent cations are essential for the activity of the archaeal enzyme with K+ being significantly more efficient than Na+) [Methanothermus fervidus]; K+ (monovalent cations are essential for the activity of the archaeal enzyme with K+ being significantly more efficient than Na+. Non-cooperative K+ binding with an apparent Kd (K+) of 88 mM) [Pyrococcus woesei]; K+ (monovalent cations are essential for the activity, with K+ being significantly more efficient than Na+.) [Methanothermus fervidus]; K+ (monovalent cations are essential for the activity, with K+ being significantly more efficient than Na+. Non-cooperative K+ binding with an apparent Kd of 88 mM) [Pyrococcus woesei]; Mg2+ [Methanothermus fervidus, Pyrococcus woesei]; Mg2+ (Km: 1.1 mM) [Methanothermus fervidus]; Na+ (monovalent cations are essential for the activity of the archaeal enzyme with K+ being significantly more efficient than Na+) [Pyrococcus woesei, Methanothermus fervidus]; Na+ (monovalent cations are essential for the activity, with K+ being significantly more efficient than Na+) [Pyrococcus woesei, Methanothermus fervidus]
Inhibitors (-): K+ (activates) [Methanothermus fervidus, Pyrococcus woesei]
KM: 0.73 mM for ATP (recombinant enzyme, 70°C) [Methanothermus fervidus]; 0.73 mM for ATP (pH 7.5, 70°C, enzyme expressed in Escherichia coli) [Methanothermus fervidus]; 0.73 mM for ATP (pH 7.5, 70°C, native enzyme) [Methanothermus fervidus]; 0.75 mM for 3-phospho-D-glycerate (native enzyme, 70°C) [Methanothermus fervidus]; 0.75 mM for 3-phospho-D-glycerate (pH 7.5, 70°C, recombinant enzyme) [Methanothermus fervidus]; 0.75 mM for 3-phospho-D-glycerate (pH 7.5, 70°C, native enzyme) [Methanothermus fervidus]; 0.77 mM for 3-phospho-D-glycerate (recombinant enzyme, 70°C) [Methanothermus fervidus]; 0.77 mM for 3-phospho-D-glycerate (pH 7.5, 70°C, recombinant enzyme) [Methanothermus fervidus]; 0.77 mM for 3-phospho-D-glycerate (pH 7.5, 70°C, enzyme expressed in Escherichia coli) [Methanothermus fervidus]; 1.1 mM for Mg2+ (native and recombinant enzyme, 70°C) [Methanothermus fervidus]; 1.1 mM for ATP (native enzyme, 70°C) [Methanothermus fervidus]; 1.1 mM for 3-phospho-D-glycerate (native enzyme, 70°C) [Pyrococcus woesei]; 1.1 mM for ATP (pH 7.5, 70°C, native enzyme) [Methanothermus fervidus]; 1.11 mM for 3-phospho-D-glycerate (pH 7.5, 70°C, recombinant enzyme) [Pyrococcus woesei]; 1.11 mM for ATP (pH 7.5, 70°C, enzyme expressed in Escherichia coli) [Pyrococcus woesei]; 1.4 mM for 3-phospho-D-glycerate (recombinant enzyme, 70°C) [Pyrococcus woesei]; 1.4 mM for 3-phospho-D-glycerate (pH 7.5, 70°C, recombinant enzyme) [Pyrococcus woesei]; 1.4 mM for 3-phospho-D-glycerate (pH 7.5, 70°C, enzyme expressed in Escherichia coli) [Pyrococcus woesei]; 4.05 mM for ATP (native enzyme, 70°C) [Pyrococcus woesei]; 4.05 mM for ATP (pH 7.5, 70°C, native enzyme) [Pyrococcus woesei]; 4.8 mM for ATP (recombinant enzyme, 70°C) [Pyrococcus woesei]; 4.8 mM for ATP (pH 7.5, 70°C, native enzyme) [Pyrococcus woesei]; 4.8 mM for 3-phospho-D-glycerate (pH 7.5, 70°C, native enzyme) [Pyrococcus woesei]
kcat: 113 s-1 for 3-phospho-D-glycerate (recombinant enzyme, 70°C) [Pyrococcus woesei]; 113.4 s-1 for ATP (pH 7.5, 70°C) [Pyrococcus woesei]; 113.4 s-1 for 3-phospho-D-glycerate (pH 7.5, 70°C) [Pyrococcus woesei]; 113.4 s-1 for 3-phospho-D-glycerate (pH 7.5, 70°C, recombinant enzyme) [Pyrococcus woesei]; 113.4 s-1 for ATP (pH 7.5, 70°C, native enzyme) [Pyrococcus woesei]; 149.8 s-1 for ATP (pH 7.5, 70°C) [Methanothermus fervidus]; 149.8 s-1 for 3-phospho-D-glycerate (pH 7.5, 70°C) [Methanothermus fervidus]; 149.8 s-1 for ATP (pH 7.5, 60°C, native enzyme) [Methanothermus fervidus]; 149.8 s-1 for 3-phospho-D-glycerate (pH 7.5, 60°C, recombinant enzyme) [Methanothermus fervidus]; 150 s-1 for 3-phospho-D-glycerate (recombinant enzyme, 70°C) [Methanothermus fervidus]; 225.2 s-1 for ATP (pH 7.5, 80°C) [Methanothermus fervidus]; 225.2 s-1 for 3-phospho-D-glycerate (pH 7.5, 80°C) [Methanothermus fervidus]; 225.2 s-1 for 3-phospho-D-glycerate (pH 7.5, 70°C, recombinant enzyme) [Methanothermus fervidus]; 225.2 s-1 for ATP (pH 7.5, 70°C, native enzyme) [Methanothermus fervidus]; 238.5 s-1 for ATP (pH 7.5, 80°C) [Pyrococcus woesei]; 238.5 s-1 for 3-phospho-D-glycerate (pH 7.5, 80°C) [Pyrococcus woesei]; 238.5 s-1 for 3-phospho-D-glycerate (pH 7.5, 80°C, recombinant enzyme) [Pyrococcus woesei]; 238.5 s-1 for ATP (pH 7.5, 80°C, native enzyme) [Pyrococcus woesei]; 254.5 s-1 for ATP (pH 7.5, 90°C) [Methanothermus fervidus]; 254.5 s-1 for 3-phospho-D-glycerate (pH 7.5, 90°C) [Methanothermus fervidus]; 254.5 s-1 for ATP (pH 7.5, 73°C, native enzyme) [Methanothermus fervidus]; 254.5 s-1 for 3-phospho-D-glycerate (pH 7.5, 73°C, recombinant enzyme) [Methanothermus fervidus]; 338.9 s-1 for 3-phospho-D-glycerate (pH 7.5, 80°C, recombinant enzyme) [Methanothermus fervidus]; 338.9 s-1 for ATP (pH 7.5, 98°C) [Methanothermus fervidus]; 338.9 s-1 for 3-phospho-D-glycerate (pH 7.5, 98°C) [Methanothermus fervidus]; 338.9 s-1 for ATP (pH 7.5, 98°C, native enzyme) [Methanothermus fervidus]; 339 s-1 for 3-phospho-D-glycerate (recombinant enzyme, 98°C) [Methanothermus fervidus]; 505.8 s-1 for ATP (pH 7.5, 90°C) [Pyrococcus woesei]; 505.8 s-1 for 3-phospho-D-glycerate (pH 7.5, 90°C) [Pyrococcus woesei]; 505.8 s-1 for ATP (pH 7.5, 90°C, native enzyme) [Pyrococcus woesei]; 505.8 s-1 for 3-phospho-D-glycerate (pH 7.5, 90°C, recombinant enzyme) [Pyrococcus woesei]; 916 s-1 for 3-phospho-D-glycerate (recombinant enzyme, 98°C) [Pyrococcus woesei]; 916 s-1 for ATP (pH 7.5, 98°C) [Pyrococcus woesei]; 916 s-1 for 3-phospho-D-glycerate (pH 7.5, 98°C) [Pyrococcus woesei]; 916 s-1 for ATP (pH 7.5, 98°C, native enzyme) [Pyrococcus woesei]; 916 s-1 for 3-phospho-D-glycerate (pH 7.5, 98°C, recombinant enzyme) [Pyrococcus woesei]
kcat/KM: 90 mM-1 s-1 for ATP (pH 7.5, 93°C) [Pyrococcus woesei]; 100 mM-1 s-1 for ATP (pH 7.5, 73°C) [Methanothermus fervidus]
Specific activity: 75 µmol/min/mg (purified recombinant enzyme) [Methanothermus fervidus]; 75 µmol/min/mg (pH 7.5, 70°C) [Pyrococcus woesei]; 150 µmol/min/mg (purified recombinant enzyme) [Methanothermus fervidus]; 150 µmol/min/mg (pH 7.5, 70°C) [Methanothermus fervidus]
Subunits: dimer (2 * 45000, SDS-PAGE) [Methanothermus fervidus, Pyrococcus woesei]; dimer (2 * 45870, DNA and amino acid sequence determination) [Methanothermus fervidus]; dimer (2 * 46161, DNA and amino acid sequence determination) [Pyrococcus woesei]; homodimer (2 * 45000, SDS-PAGE) [Pyrococcus woesei, Methanothermus fervidus]; homodimer (2 * 45871, calculated from sequence) [Methanothermus fervidus]; homodimer (2 * 46195, calculated from sequence) [Pyrococcus woesei]; homodimer (2 * 46224, calculated from sequence) [Pyrococcus woesei]; monomer (1 * 44800, SDS-PAGE) [Methanobacterium bryantii]
Molecular weight: 39000 Da (gel filtration, in presence of 0.37 M KCl) [Methanobacterium bryantii]; 44800 Da (1 * 44800, SDS-PAGE) [Methanobacterium bryantii]; 45000 Da (2 * 45000, SDS-PAGE) [Methanothermus fervidus, Pyrococcus woesei]; 45870 Da (2 * 45870, DNA and amino acid sequence determination) [Methanothermus fervidus]; 45871 Da (2 * 45871, calculated from sequence) [Methanothermus fervidus]; 46161 Da (2 * 46161, DNA and amino acid sequence determination) [Pyrococcus woesei]; 46195 Da (2 * 46195, calculated from sequence) [Pyrococcus woesei]; 46224 Da (2 * 46224, calculated from sequence) [Pyrococcus woesei]; 87000 Da (gel filtration, at 600 mM K+, recombinant enzyme) [Pyrococcus woesei]; 87100-90000 Da (recombinant enzyme, gel filtration in presence of 0.6 M KCl, and analytical ultracentrifugation) [Pyrococcus woesei]; 90000 Da (ultracentrifugation, recombinant enzyme) [Pyrococcus woesei]; 94700 Da (recombinant enzyme, gel filtration in presence of 0.6 M KCl) [Methanothermus fervidus]; 94700 Da (gel filtration, at 600 mM K+, recombinant enzyme) [Methanothermus fervidus]; 97000 Da (gel filtration, at 600 mM K+, native enzyme) [Methanothermus fervidus]; 97100 Da (native enzyme, gel filtration in presence of 0.6 M KCl) [Methanothermus fervidus]; 97100 Da (gel filtration at 600 mM K+) [Methanothermus fervidus]; 102700 Da (native enzyme, gel filtration in presence of 0.6 M KCl) [Pyrococcus woesei]; 102700 Da (gel filtration at 600 mM K+) [Pyrococcus woesei]; 102700 Da (gel filtration, at 600 mM K+, native enzyme) [Pyrococcus woesei]
pH optimum: 7.5 (assay at) [Pyrococcus woesei, Methanothermus fervidus]
Temperature optimum: 70 °C (assay at) [Methanothermus fervidus, Pyrococcus woesei]; 90 °C [Methanothermus fervidus]; 100 °C (optimum beyond 100°C) [Pyrococcus woesei]; 100 °C (temperature optimum beyond 100°C, where activity can not be assayed under the experimental conditions) [Pyrococcus woesei]
Temperature range: 40-90 °C (the enzyme shows considerable activity at 40°C, 90°C: optimum) [Methanothermus fervidus]; 40 °C (only active above 40°C) [Pyrococcus woesei]
Thermal stability: stabilizing effects of anions on thermal stability [Pyrococcus woesei, Methanothermus fervidus]; 83 °C (half-life: 44 min) [Methanothermus fervidus]; 86 °C (half-life: 44 min) [Methanothermus fervidus]; 89 °C (half-life: 10 min) [Methanothermus fervidus]; 100 °C (half-life: 28 min) [Pyrococcus woesei]; 104 °C (half-life: 10 min) [Pyrococcus woesei]
Stability: K+ stabilizes [Methanothermus fervidus, Pyrococcus woesei]; potassium salts of polyvalent anions stabilize the enzyme [Pyrococcus woesei]; stabilized by anions in decreasing order of efficiency: 2,3-bisphospho-D-glycerate, PO43-, SO42-, Cl- [Methanothermus fervidus]; the stabilizing effects of anions on thermal stability [Pyrococcus woesei, Methanothermus fervidus]
Cloning: DNA and amino acid sequence determination and analysis, expression in Escherichia coli JM 83 [Pyrococcus woesei]; expression in Escherichia coli, the protein expressed in the mesophilic host is folded correctly. By comparing the 3-phosphoglycerate kinase sequences of the mesophilic and the two thermophilic Archaea, trends in thermoadaptation are confirmed that can be deduced from comparisons of glyceraldehyde-3-phosphate dehydrogenase sequences from the same organisms. With increasing temperature the average hydrophobicity and the portion of aromatic residues increases, whereas the chain flexibility as well as the content in chemically labile residues (Asn, Cys) decreases [Pyrococcus woesei, Methanothermus fervidus]; expression in Escherichia coli. The protein which is expressed in the mesophilic host is folded correctly [Pyrococcus woesei, Methanothermus fervidus]; expression of slightly modified wild-type in Escherichia coli [Methanothermus fervidus]
Purification: partial [Pyrococcus woesei, Methanothermus fervidus]; partial purification of the native enzyme [Methanothermus fervidus, Pyrococcus woesei]; recombinant wild-type from Escherichia coli JM 83, 97fold [Pyrococcus woesei]; recombinant, wild-type from Escherichia coli, 51.7fold [Methanothermus fervidus]
Names used: 3-phosphoglycerate kinase [Pyrococcus woesei, Methanothermus fervidus]; Mfer_0156 (ordered locus name) [Methanothermus fervidus]

Ritco-Vonsovici, M.; Mouratou, B.; Minard, P.; Desmadril, M.; Yon, J.M.; Andrieux, M.; Leroy, E.; Guittet, E. Role of the C-terminal helix in the folding and stability of yeast phosphoglycerate kinase (1995), Biochemistry, 34, 833-841.
Organisms: Saccharomyces cerevisiae
Reaction and mechanism: ATP + 3-phospho-D-glycerate = ADP + 3-phospho-D-glyceroyl phosphate (C-terminal part is important for full activity)
Substrates and products: ATP + 3-phospho-D-glycerate <=> ADP + 1,3-diphosphoglycerate
Cofactors: ADP; ATP (required as phosphate donor)
Variants: construction of a deletion mutant lacking the 12 C-terminal amino acid residues, which normally form a C-terminal helix, mutant folds in a conformation similar to the wild-type, but exhibits 0.1% remaining activity compared to wild-type, addition of the missing peptide leads to 40fold increased activity

McHarg, J.; Littlechild, J.A. Studies with inhibitors of the glycolytic enzyme phosphoglycerate kinase for potential treatment of cardiovascular and respiratory disorders (1996), J. Pharm. Pharmacol., 48, 201-205.
Organisms: Homo sapiens, Saccharomyces cerevisiae
Substrates and products: ATP + 3-phospho-D-glycerate <=> ADP + 1,3-diphosphoglycerate [Homo sapiens, Saccharomyces cerevisiae]
Cofactors: ADP [Homo sapiens, Saccharomyces cerevisiae]; ATP (true substrate is the magnesium complexes of ATP) [Homo sapiens, Saccharomyces cerevisiae]; ATP (required as phosphate donor) [Homo sapiens, Saccharomyces cerevisiae]
Metals and ions: Mg2+ [Homo sapiens, Saccharomyces cerevisiae]
Inhibitors (-): 1,3-bis(difluoro)-1,3-diphospho-2-dihydroxypropane (phosphonate analogues of 1,3-diphosphoglycerate) [Saccharomyces cerevisiae]; 1,4-bis(difluoro)-1,4-diphospho-diethylether (phosphonate analogues of 1,3-diphosphoglycerate) [Saccharomyces cerevisiae]; inhibitory effect of phosphonate analogues of 1,3-diphosphoglycerate, overview [Saccharomyces cerevisiae]
Ki: Ki-values for phosphonate analogues of 1,3-diphosphoglycerate [Saccharomyces cerevisiae]; 1.44-1.5 mM for 1,3-bis(difluoro)-1,3-diphospho-2-dihydroxypropane (pH 7.5, 25°C) [Saccharomyces cerevisiae]; 3.25-3.3 mM for 1,4-bis(difluoro)-1,4-diphospho-diethylether (pH 7.5, 25°C) [Saccharomyces cerevisiae]
pH optimum: 7.5 (assay at) [Homo sapiens, Saccharomyces cerevisiae]
Cloning: overexpression in Saccharomyces cerevisiae [Saccharomyces cerevisiae]
Application: medicine (inhibition of the enzyme can provide a method of treatment for cardiovascular and respiratory disorders, construction of possible specific fluoro-phosphonate inhibitors) [Homo sapiens]

Alloush, H.M.; Lopez-Ribot, J.L.; Masten, B.J.; Chaffin, W.L. 3-Phosphoglycerate kinase: a glycolytic enzyme protein present in the cell wall of Candida albicans (1997), Microbiology, 143, 321-330.
Organisms: Candida albicans, Candida albicans 3153A
Protein: PGK1 (P46273) (PGK1 (P46273): gene PGK1) [Candida albicans]; PGK1 (P46273) [Candida albicans 3153A]
Substrates and products: ATP + 3-phospho-D-glycerate <=> ADP + 1,3-diphosphoglycerate [Candida albicans, Candida albicans 3153A]
Cofactors: ADP [Candida albicans]; ATP (required as phosphate donor) [Candida albicans]
Metals and ions: Mg2+ [Candida albicans]
Localisation: cell wall [Candida albicans]; cytosol [Candida albicans]; plasma membrane (outer surface) [Candida albicans]
pH optimum: 7.5 (assay at) [Candida albicans]
Temperature optimum: 25 °C (assay at) [Candida albicans]
Cloning: gene PGK1, DNA sequence determination and analysis [Candida albicans]

Sherman, M.A.; Chen, Y.; Mas, M.T. An engineered amino-terminal domain of yeast phosphoglycerate kinase with native-like structure (1997), Protein Sci., 6, 882-891.
Organisms: Saccharomyces cerevisiae
Substrates and products: ATP + 3-phospho-D-glycerate <=> ADP + 1,3-diphosphoglycerate (the isolated N-terminal domain is soluble, monomeric, compactly folded, native-like in structure, and capable of binding 3-phospho-D-glycerate with high affinity)
Cofactors: ADP; ATP (required as phosphate donor)
Variants: construction of a deletion mutant in which the C-terminal peptide is attached to the N-terminal domain plus interdomain helix through a flexible peptide linker, thus eliminating the C-terminal domain entirely, the N-terminal domain is soluble, monomeric, compactly folded, native-like in structure, and capable of binding 3-phospho-D-glycerate with high affinity

Bernstein, B.E.; Michels, P.A.; Hol, W.G. Synergistic effects of substrate-induced conformational changes in phosphoglycerate kinase activation (1997), Nature, 385, 275-278.
Organisms: Trypanosoma brucei
Reaction and mechanism: ATP + 3-phospho-D-glycerate = ADP + 3-phospho-D-glyceroyl phosphate (mechanism, substrate-induced effects combine synergistically to induce major conformational changes of the active site to catalytic status)
Natural substrates and products: ADP + 3-phospho-D-glyceroyl phosphate <=> ATP + 3-phospho-D-glycerate (key enzyme in glycolysis)
Substrates and products: ATP + 3-phospho-D-glycerate <=> ADP + 1,3-diphosphoglycerate
Cofactors: ADP; ATP (required as phosphate donor)
Subunits: ternary structure
Crystal structure: vapour diffusion method, protein solution containing 2.5 M potassium sodium phosphate, pH 8.0, X-ray diffraction structure determination and analysis
Cloning: expression of the glycosomal enzyme lacking the C-terminal glycosome-specific 20-residue signal sequence, in Escherichia coli
Purification: recombinant from Escherichia coli, to homogeneity